CTNND1
Organism: Homo sapiens

Complexes listed under this subunit:
- CTNND1-GLIS2 complex: CTNND1, GLIS2 [CORUM; PMID 17344476]